Regulated entity: RASGEF1B
Type: protein
Organism: Homo sapiens
Identifier: Q0VAM2
Protein name: Ras-GEF domain-containing family member 1B

Curated causal relations that act on it:
1. PLPPR1 (Phospholipid phosphatase-related protein type 1) up-regulates the activity of RASGEF1B by binding.
  Evidence (PMID 27058420; Homo sapiens): Oncogenic effects of imbalanced PRG3 are mediated via PRG3-RasGEF1 interaction and Ras activation. PRG3 interacts with RasGEF1 in vivo.We could further show that PRG3 executes the binding to RasGEF1 predominantly via its C-terminal domain (CT) and in the consequence causes Ras activation.
2. E2F1 (Transcription factor E2F1) increases the expression of RASGEF1B by transcriptional regulation (indirect).
  Evidence (PMID 18396012; Homo sapiens): We demonstrate that E2F1 induces ERK activation via a transcriptional mechanism and upregulates the expression of two guanine nucleotide exchange factors, RASGRP1 and RASGEF1B, which promote Ras activation.